Ortholog: 2'-phosphotransferase
KEGG ortholog K10669
Symbol: TRPT1, TPT1
EC: 2.7.1.160

## Functional classification
  KEGG Orthology (KO) > Brite Hierarchies > Protein families: genetic information processing > Transfer RNA biogenesis
  Enzymes > 2. Transferases > 2.7  Transferring phosphorus-containing groups > 2.7.1  Phosphotransferases with an alcohol group as acceptor > 2.7.1.160  2'-phosphotransferase
  Transfer RNA biogenesis > Eukaryotic type > tRNA spricing factors > Other tRNA splicing factors

## Genes in model organisms
  Homo sapiens (human): TRPT1
  Mus musculus (house mouse): Trpt1
  Drosophila melanogaster (fruit fly): Tpt
  Saccharomyces cerevisiae (budding yeast): TPT1
  Arabidopsis thaliana (thale cress): emb1067, AT5G23600
  Rattus norvegicus (rat): Trpt1
  Danio rerio (zebrafish): trpt1
  Schizosaccharomyces pombe (fission yeast): tpt1
  Oryza sativa japonica (Japanese rice): 9267091

## Cross-references
  COG: COG1859

## References
  Culver GM et al. A 2'-phosphotransferase implicated in tRNA splicing is essential in Saccharomyces cerevisiae. J Biol Chem 272:13203-10 (1997) PMID:9148937
  Hu QD et al. A human homolog of the yeast gene encoding tRNA 2'-phosphotransferase: cloning, characterization and complementation analysis. Cell Mol Life Sci 60:1725-32 (2003) PMID:14504659
